decanoate(out) + ATP(in) + CoA(in) + H(+)(out) = decanoyl-CoA(in) + AMP(in) + diphosphate(in) + H(+)(in)
Rhea reaction RHEA:51820

Left side:
- decanoate (outside): CHEBI:27689; formula C10H19O2, charge -1; SMILES CCCCCCCCCC(=O)[O-]
- ATP [ATP(4−)] (inside): CHEBI:30616; formula C10H12N5O13P3, charge -4; SMILES Nc1ncnc2c1ncn2[C@@H]1O[C@H](COP(=O)([O-])OP(=O)([O-])OP(=O)([O-])[O-])[C@@H](O)[C@H]1O
- CoA [coenzyme A(4−)] (inside): CHEBI:57287; formula C21H32N7O16P3S, charge -4; SMILES CC(C)(COP(=O)([O-])OP(=O)([O-])OC[C@H]1O[C@@H](n2cnc3c(N)ncnc32)[C@H](O)[C@@H]1OP(=O)([O-])[O-])[C@@H](O)C(=O)NCCC(=O)NCCS
- H(+) [hydron] (outside): CHEBI:15378; formula H, charge 1; SMILES [H+]
Right side:
- decanoyl-CoA [decanoyl-CoA(4−)] (inside): CHEBI:61430; formula C31H50N7O17P3S, charge -4; SMILES CCCCCCCCCC(=O)SCCNC(=O)CCNC(=O)[C@H](O)C(C)(C)COP(=O)([O-])OP(=O)([O-])OC[C@H]1O[C@@H](n2cnc3c(N)ncnc32)[C@H](O)[C@@H]1OP(=O)([O-])[O-]
- AMP [adenosine 5'-monophosphate(2−)] (inside): CHEBI:456215; formula C10H12N5O7P, charge -2; SMILES Nc1ncnc2c1ncn2[C@@H]1O[C@H](COP(=O)([O-])[O-])[C@@H](O)[C@H]1O
- diphosphate [diphosphate(3−)] (inside): CHEBI:33019; formula HO7P2, charge -3; SMILES O=P([O-])([O-])OP(=O)([O-])O
- H(+) [hydron] (inside): CHEBI:15378; formula H, charge 1; SMILES [H+]
Reaction SMILES (left to right): CCCCCCCCCC(=O)[O-].NC1=NC=NC2=C1N=CN2[C@@H]1O[C@H](COP(=O)([O-])OP(=O)([O-])OP(=O)([O-])[O-])[C@@H](O)[C@H]1O.CC(C)(COP(=O)([O-])OP(=O)([O-])OC[C@H]1O[C@@H](N2C=NC3=C2N=CN=C3N)[C@H](O)[C@@H]1OP(=O)([O-])[O-])[C@@H](O)C(=O)NCCC(=O)NCCS.[H+]>>CCCCCCCCCC(=O)SCCNC(=O)CCNC(=O)[C@H](O)C(C)(C)COP(=O)([O-])OP(=O)([O-])OC[C@H]1O[C@@H](N2C=NC3=C(N)N=CN=C32)[C@H](O)[C@@H]1OP(=O)([O-])[O-].NC1=NC=NC2=C1N=CN2[C@@H]1O[C@H](COP(=O)([O-])[O-])[C@@H](O)[C@H]1O.O=P([O-])([O-])OP(=O)([O-])O.[H+]
Status: approved, transport across a membrane, chemically balanced.
Specific form of: a fatty acid(out) + ATP(in) + CoA(in) + H(+)(out) = a fatty acyl-CoA(in) + AMP(in) + diphosphate(in) + H(+)(in) (RHEA:51580)
